Participants:
- hexadecane-1,16-diol [1,16-hexadecanediol]: CHEBI:195244; formula C16H34O2, charge 0; SMILES OCCCCCCCCCCCCCCCCO
- O2 [dioxygen]: CHEBI:15379; formula O2, charge 0; SMILES O=O
- hydroxyhexadecanal: CHEBI:195245; formula C16H32O2, charge 0; SMILES O=CCCCCCCCCCCCCCCCO
- H2O2 [hydrogen peroxide]: CHEBI:16240; formula H2O2, charge 0; SMILES OO
Reaction SMILES (left to right): OCCCCCCCCCCCCCCCCO.O=O>>O=CCCCCCCCCCCCCCCCO.[H]OO[H]
Status: approved, chemically balanced.

Literature: PMID:18396913

These participants make up RHEA:76479: hexadecane-1,16-diol + O2 = hydroxyhexadecanal + H2O2
Gene Ontology function: GO:0046577 long-chain-alcohol oxidase activity
Specific form of: a long-chain primary fatty alcohol + O2 = a long-chain fatty aldehyde + H2O2 (RHEA:22756)
